BioModels BIOMD0000000849: Potassium balance in lactating and non-lactating dairy cows

Organism: Bos taurus
Publication: PMID 28987591

Compartments: default (size 1); intracell (size 10.2); extracell (size 22.8)

Species
- K_ECF [extracell]: simple molecule; initial 0.175137
- K_ICF [intracell]: simple molecule; initial 0.897326
- K_urin [default]: simple molecule; initial 0
- K_tiss [default]: simple molecule; initial 1509.6
- K_sal [default]: simple molecule; initial 4.53819
- met_act [default]: unknown; initial 6.24885
- K_milk [default]: unknown; initial 0
- K_ECF_mmol [extracell]: simple molecule; initial 4.4794; fixed
- K_ICF_mmol [intracell]: simple molecule; initial 22.9505; fixed
- K_git [default]: simple molecule; initial 43.1366
- Gluc_b [extracell]: unknown; initial 0.546566
- ins_b [extracell]: unknown; initial 21.8533
- Gluc_stor [default]: unknown; initial 3647.75
- Gluc_prod [default]: unknown; initial 34.0337
- src_metact [default]: degraded; initial 0; fixed
- snk_metact [default]: degraded; initial 0; fixed
- src_Kgit [default]: degraded; initial 0; fixed
- src_Glucb [extracell]: symbol src_Glucblood; degraded; initial 0; fixed
- src_Gprod [default]: symbol s23; degraded; initial 0; fixed
- snk_Kecf [default]: symbol sa4_degraded; degraded; initial 0; fixed
- Gluc_use [default]: symbol s24; degraded; initial 0
- src_ins [extracell]: symbol src_insnew; degraded; initial 0; fixed
- snk_ins [extracell]: symbol snk_insnew; degraded; initial 0; fixed

Reactions
1. DmMa: src_metact [default] => met_act [default]
   rate = default * Function_for_DmMa(default, dmi, p42, p43, p45)
2. GbGs: Gluc_b [extracell] => Gluc_stor [default]
   stimulators: ins_b [extracell], Gluc_prod [default]
   rate = Function_for_GbGs(Gluc_b, Gluc_feed, Gluc_prod, Gluc_stor, default, ins_b, p1, p12, p36, p55, p57)
3. GpGb: Gluc_prod [default] => Gluc_b [extracell]
   rate = Function_for_GpGb(Gluc_b, Gluc_prod, default, p37, p39, p50)
4. GpGs: Gluc_prod [default] => Gluc_stor [default]
   rate = default * Function_for_GpGs(Gluc_prod, Gluc_stor, default, p51, p55, p57, p62)
5. GsGb: Gluc_stor [default] => Gluc_b [extracell]
   rate = Function_for_GsGb(Gluc_b, Gluc_feed, Gluc_stor, default, p1, p17, p35, p55, p63, p64, p65, p7)
6. GsGp: Gluc_stor [default] => Gluc_prod [default]
   rate = default * Function_for_GsGp(Gluc_feed, Gluc_stor, default, p35, p60, p61)
7. KeKi: K_ECF [extracell] => K_ICF [intracell]
   stimulator: ins_b [extracell]
   rate = Function_for_KeKi(K_ECF, ins_b, p20, p21, p3, p33, p8, p9, pH)
8. KeKs: K_ECF [extracell] => K_sal [default]
   rate = Function_for_KeKs(K_ECF, dmi, p18)
9. KeKt: K_ECF [extracell] => K_tiss [default]
   stimulator: K_git [default]
   rate = Function_for_KeKt(K_ECF, K_git, K_tiss, default, p10, p15, p2, p25)
10. KeKu: K_ECF [extracell] => K_urin [default]
   stimulator: K_git [default]
   rate = Function_for_KeKu(K_ECF, K_git, default, p13, p16, p22, p24, p53, p6)
11. KeMi: K_ECF [extracell] => K_milk [default]
   rate = Function_for_KeMi(K_ECF, p40, p52, p55)
12. KeR: K_ECF [extracell] => snk_Kecf [default]
   rate = p4 * K_ECF
13. KfKg: src_Kgit [default] => K_git [default]
   rate = default * Function_for_KfKg(K_feed, default, p30)
14. KgKe: K_git [default] => K_ECF [extracell]
   rate = Function_for_KgKe(K_git, default, p31)
15. KiKe: K_ICF [intracell] => K_ECF [extracell]
   rate = Function_for_KiKe(K_ECF, K_ICF, p14, p19, p20, p23, p29, p5, pH)
16. KsKg: K_sal [default] => K_git [default]
   rate = default * Function_for_KsKg(K_sal, default, p32)
17. KtKe: K_tiss [default] => K_ECF [extracell]
   inhibitor: K_git [default]
   rate = Function_for_KtKe(K_ECF, K_git, K_tiss, default, p10, p15, p26, p27, p38)
18. MaSnk: met_act [default] => snk_metact [default]
   rate = default * Function_for_MaSnk(default, met_act, p44)
19. SnkGb: Gluc_b [extracell] => Gluc_use [default]
   stimulator: Gluc_prod [default]
   rate = Function_for_SnkGb(Gluc_b, Gluc_prod, default, p28, p47, p55, p58, p59, p66)
20. SnkIn: ins_b [extracell] => snk_ins [extracell]
   rate = c2 * Function_for_SnkIn(c2, ins_b, p41)
21. SrcGb: src_Glucb [extracell] => Gluc_b [extracell]
   rate = c2 * Function_for_SrcGb(Gluc_feed, c2, p48)
22. SrcGp: src_Gprod [default] => Gluc_prod [default]
   rate = default * Function_for_SrcGp(Gluc_feed, default, p48)
23. SrcIn: src_ins [extracell] => ins_b [extracell]
   stimulator: Gluc_b [extracell]
   rate = c2 * Function_for_SrcIn(Gluc_b, c2, p49)

Rules and equations
- K_ECF_mmol = K_ECF / p34
- K_ICF_mmol = K_ICF / p34
- pH = 7.5 - met_act / 40
- dmi = p54 * 487.5 * (1 - sin(pi * time / 12))
- K_feed = p56 * dmi
- Gluc_feed = p46 * dmi

Functions
- Function_for_DmMa(default, dmi, p42, p43, p45) = (p45 + p42 * dmi^2 / (dmi^2 + p43^2)) / default
- Function_for_GbGs(Gluc_b, Gluc_feed, Gluc_prod, Gluc_stor, default, ins_b, p1, p12, p36, p55, p57) = Gluc_feed^10 / (Gluc_feed^10 + p1^10) * p12 * Gluc_prod * default * p57^10 / ((Gluc_stor * default)^10 + p57^10) * ins_b * Gluc_b * p36^10 / (p36^10 + p55^10)
- Function_for_GpGb(Gluc_b, Gluc_prod, default, p37, p39, p50) = (p37 + p39 * Gluc_prod * default) * 1 / (1 + (Gluc_b / p50)^10)
- Function_for_GpGs(Gluc_prod, Gluc_stor, default, p51, p55, p57, p62) = p51 * Gluc_prod * default * p57^10 / ((Gluc_stor * default)^10 + p57^10) * p62^10 / (p62^10 + p55^10) / default
- Function_for_GsGb(Gluc_b, Gluc_feed, Gluc_stor, default, p1, p17, p35, p55, p63, p64, p65, p7) = 1 / (1 + (Gluc_feed / p1)^10) * p17 * (p7 - Gluc_b) * (Gluc_stor * default)^10 / ((Gluc_stor * default)^10 + p35^10) + 1 / (1 + (p64 / p55)^10) * p65^10 / (p65^10 + Gluc_b^10) * p63 * (Gluc_stor * default)^10 / ((Gluc_stor * default)^10 + p35^10)
- Function_for_GsGp(Gluc_feed, Gluc_stor, default, p35, p60, p61) = p60 * 1 / (1 + (Gluc_feed / p61)^5) * (Gluc_stor * default)^10 / ((Gluc_stor * default)^10 + p35^10) / default
- Function_for_KeKi(K_ECF, ins_b, p20, p21, p3, p33, p8, p9, pH) = (p8 + p9 * ins_b^8 / (ins_b^8 + p3^8)) * K_ECF^2 / (K_ECF^2 + p33^2) * (1 + p21 * pH^10 / (pH^10 + p20^10))
- Function_for_KeKs(K_ECF, dmi, p18) = p18 * K_ECF * dmi
- Function_for_KeKt(K_ECF, K_git, K_tiss, default, p10, p15, p2, p25) = (K_git * default)^10 / ((K_git * default)^10 + p15^10) * p25 * K_ECF * (p2 - p10)^10 / ((K_tiss * default - p10)^10 + (p2 - p10)^10)
- Function_for_KeKu(K_ECF, K_git, default, p13, p16, p22, p24, p53, p6) = (1 + p13 * K_ECF^5 / (K_ECF^5 + p24^5)) * p6 * K_git * default * (1 + p16 * K_ECF^10 / (K_ECF^10 + p22^10)) + p53 * K_ECF
- Function_for_KeMi(K_ECF, p40, p52, p55) = p52 * p55 * K_ECF^10 / (K_ECF^10 + p40^10)
- Function_for_KfKg(K_feed, default, p30) = p30 * K_feed / default
- Function_for_KgKe(K_git, default, p31) = p31 * K_git * default
- Function_for_KiKe(K_ECF, K_ICF, p14, p19, p20, p23, p29, p5, pH) = (1 + 1 / (1 + (K_ECF / p29)^10)) * p5 * (1 + 1 / (1 + (pH / p20)^10)) * K_ICF^2 / (K_ICF^2 + p23^2) * (1 + p19 * K_ICF^2 / (K_ICF^2 + p14^2))
- Function_for_KsKg(K_sal, default, p32) = p32 * K_sal * default / default
- Function_for_KtKe(K_ECF, K_git, K_tiss, default, p10, p15, p26, p27, p38) = 1 / (1 + (K_git * default / p15)^10) * p26 * (p27 - K_ECF) * (K_tiss * default - p10)^10 / ((K_tiss * default - p10)^10 + (p38 * 0.99 - p10)^10)
- Function_for_MaSnk(default, met_act, p44) = p44 * met_act * default / default
- Function_for_SnkGb(Gluc_b, Gluc_prod, default, p28, p47, p55, p58, p59, p66) = Gluc_b^10 / (Gluc_b^10 + p58^10) * (p28 * Gluc_b + p59 * Gluc_prod * default * exp((-p66) * p55) + p55 * p47)
- Function_for_SnkIn(c2, ins_b, p41) = p41 * ins_b / c2
- Function_for_SrcGb(Gluc_feed, c2, p48) = p48 * Gluc_feed / c2
- Function_for_SrcGp(Gluc_feed, default, p48) = (1 - p48) * Gluc_feed / default
- Function_for_SrcIn(Gluc_b, c2, p49) = p49 * Gluc_b / c2

Parameters
p3 = 22 1; p4 = 0.0001783 1; p5 = 0.563 1; p6 = 0.051 1; p8 = 0.5994 1; p9 = 0.4016 1; p13 = 6.08 1; p14 = 0.156399 1; p15 = 32 1; p16 = 10 1; p18 = 0.0223 1; p19 = 0.1373 1
p20 = 7.38 1; p21 = 0.1085 1; p22 = 0.25 1; p23 = 0.586497 1; p24 = 0.196281 1; p25 = 6.6085 1; p26 = 49.0279 1; p27 = 0.232635 1; p29 = 0.117299 1; p30 = 0.95 1; p31 = 0.353 1; p32 = 1.31 1
p33 = 0.0781997 1; p42 (src_metact) = 4.5 1; p43 (T_src_metact) = 10 1; p44 (snc_metact) = 1.2 1; p45 (basic_metact) = 3 1; p46 (src_glucfeed) = 0.0854 1; p48 (scale_blood_gluc) = 0.08 1; p49 = 800 1; p41 = 20 1; Pi = 3.14159 1; p52 (kmilk_content) = 1.4 1; p53 (basal_KeKu) = 0.01 1
p54 (dmi_percentage) = 1 1; p55 (Milk_in_l/h) = 0 1; p56 (perctK_in_dmi) = 0.01137 1; p34 (con) = 0.0390983 1; p1 = 40.4 1; p11 = 860 1; p12 = 0.0105 1; p17 = 16 1; p28 = 25 1; p37 = 0 1; p39 = 30 1; p50 = 0.4 1
p7 = 0.925 1; p51 = 0.1 1; p57 = 3800 1; p59 = 1 1; p60 = 2 1; p61 = 5 1; p40 = 0.01 1; p47 = 72 1; p58 = 0.01 1; p63 = 800 1; p64 = 0.2 1; p65 = 0.3 1
p66 = 1.4 1; p2 = 1600 1; p10 = 1400 1; p35 = 100 1; p62 = 1 1; p38 = 1509.6 1; p36 = 1 1; parameter_1 (amount to particle factor) = 6.02214e+23